STM_v1_0: Transport Outer Membrane Porin (part 2 of 2)
Organism: Salmonella enterica subsp. enterica serovar Typhimurium str. LT2
267 reactions and 4 genes.

133. GMP transport via diffusion (extracellular to periplasm)
   GMP [extracellular space] <-> GMP [periplasm]
   Genes: phoE or ompF or ompN or ompC

134. Glutathione (ox) transport via diffusion (extracellular to periplasm)
   Oxidized glutathione [extracellular space] <-> Oxidized glutathione [periplasm]
   Genes: phoE or ompF or ompN or ompC

135. Glutathione transport via diffusion (extracellular to periplasm)
   Reduced glutathione [extracellular space] <-> Reduced glutathione [periplasm]
   Genes: phoE or ompF or ompN or ompC

136. GTP transport via diffusion (extracellular to periplasm)
   GTP [extracellular space] <-> GTP [periplasm]
   Genes: phoE or ompF or ompN or ompC

137. Guanosine transport via diffusion (extracellular to periplasm)
   Guanosine [extracellular space] <-> Guanosine [periplasm]
   Genes: phoE or ompF or ompN or ompC

138. Hydrogen peroxide transport via diffusion (external)
   Hydrogen peroxide [extracellular space] <-> Hydrogen peroxide [periplasm]
   Genes: phoE or ompF or ompN or ompC

139. H2s transport via diffusion (extracellular to periplasm)
   Hydrogen sulfide [extracellular space] <-> Hydrogen sulfide [periplasm]
   Genes: phoE or ompF or ompN or ompC

140. Hydrogen transport via diffusion (extracellular to periplasm)
   Hydrogen [extracellular space] <-> Hydrogen [periplasm]
   Genes: phoE or ompF or ompN or ompC

141. L-homoserine transport via diffusion (extracellular to periplasm)
   L-Homoserine [extracellular space] <-> L-Homoserine [periplasm]
   Genes: phoE or ompF or ompN or ompC

142. 3-(3-hydroxyphenyl)propionate transport via diffusion (extracellular to periplasm)
   3-(3-hydroxy-phenyl)propionate [extracellular space] <-> 3-(3-hydroxy-phenyl)propionate [periplasm]
   Genes: phoE or ompF or ompN or ompC

143. Hexanoate transport via diffusion (extracellular to periplasm)
   Hexanoate (n-C6:0) [extracellular space] <-> Hexanoate (n-C6:0) [periplasm]
   Genes: phoE or ompF or ompN or ompC

144. Hypoxanthine transport via diffusion (extracellular to periplasm)
   Hypoxanthine [extracellular space] <-> Hypoxanthine [periplasm]
   Genes: phoE or ompF or ompN or ompC

145. 3-hydroxycinnamic acid transport via diffusion (extracellular to periplasm)
   3-hydroxycinnamic acid [extracellular space] <-> 3-hydroxycinnamic acid [periplasm]
   Genes: phoE or ompF or ompN or ompC

146. Proton transport via diffusion (extracellular to periplasm)
   H+ [extracellular space] <-> H+ [periplasm]
   Genes: ompF or ompN or ompC or phoE

147. L-idonate transport via diffusion (extracellular to periplasm)
   L-Idonate [extracellular space] <-> L-Idonate [periplasm]
   Genes: phoE or ompF or ompN or ompC

148. Mercury (Hg+2) transport via diffusion (extracellular to periplasm)
   Mercury charged 2 [extracellular space] <-> Mercury charged 2 [periplasm]
   Genes: phoE or ompF or ompN or ompC

149. L-isoleucine transport via diffusion (extracellular to periplasm)
   L-Isoleucine [extracellular space] <-> L-Isoleucine [periplasm]
   Genes: phoE or ompF or ompN or ompC

150. IMP transport via diffusion (extracellular to periplasm)
   IMP [extracellular space] <-> IMP [periplasm]
   Genes: phoE or ompF or ompN or ompC

151. L-histidine transport via diffusion (extracellular to periplasm)
   L-Histidine [extracellular space] <-> L-Histidine [periplasm]
   Genes: phoE or ompF or ompN or ompC

152. Indole transport via diffusion (extracellular to periplasm)
   Indole [extracellular space] <-> Indole [periplasm]
   Genes: phoE or ompF or ompN or ompC

153. Inositol transport via diffusion (extracellular to periplasm)
   Myo-Inositol [extracellular space] <-> Myo-Inositol [periplasm]
   Genes: phoE or ompF or ompN or ompC

154. Isethionate transport via diffusion (extracellular to periplasm)
   Isethionic acid [extracellular space] <-> Isethionic acid [periplasm]
   Genes: phoE or ompF or ompN or ompC

155. Potassium transport via diffusion (extracellular to periplasm)
   Potassium [extracellular space] <-> Potassium [periplasm]
   Genes: phoE or ompF or ompN or ompC

156. Malate transport via diffusion (extracellular to periplasm)
   L-Malate [extracellular space] <-> L-Malate [periplasm]
   Genes: phoE or ompF or ompN or ompC

157. Mannose 6-phosphate transport via diffusion (extracellular to periplasm)
   D-Mannose 6-phosphate [extracellular space] <-> D-Mannose 6-phosphate [periplasm]
   Genes: phoE or ompF or ompN or ompC

158. 2-O-alpha-mannosyl-D-glycerate transport via diffusion (extracellular to periplasm)
   2(alpha-D-Mannosyl)-D-glycerate [extracellular space] <-> 2(alpha-D-Mannosyl)-D-glycerate [periplasm]
   Genes: phoE or ompF or ompN or ompC

159. D-mannose transport via diffusion (extracellular to periplasm)
   D-Mannose [extracellular space] <-> D-Mannose [periplasm]
   Genes: phoE or ompF or ompN or ompC

160. Lactose transport via diffusion (extracellular to periplasm)
   Lactose [extracellular space] <-> Lactose [periplasm]
   Genes: phoE or ompF or ompN or ompC

161. L-leucine transport via diffusion (extracellular to periplasm)
   L-Leucine [extracellular space] <-> L-Leucine [periplasm]
   Genes: phoE or ompF or ompN or ompC

162. Melibiose transport via diffusion (extracellular to periplasm)
   Melibiose [extracellular space] <-> Melibiose [periplasm]
   Genes: phoE or ompF or ompN or ompC

163. D-methionine transport via diffusion (extracellular to periplasm)
   D-Methionine [extracellular space] <-> D-Methionine [periplasm]
   Genes: ompN or ompC or phoE or ompF

164. L-methionine S-oxide diffusion (extracellular)
   L-Methionine Sulfoxide [extracellular space] <-> L-Methionine Sulfoxide [periplasm]
   Genes: phoE or ompF or ompN or ompC

165. L-methionine R-oxide diffusion (extracellular)
   L-methionine-R-sulfoxide [extracellular space] <-> L-methionine-R-sulfoxide [periplasm]
   Genes: phoE or ompF or ompN or ompC

166. L-methionine transport via diffusion (extracellular to periplasm)
   L-Methionine [extracellular space] <-> L-Methionine [periplasm]
   Genes: phoE or ompF or ompN or ompC

167. Magnesium (Mg+2) transport via diffusion (extracellular to periplasm)
   Magnesium [extracellular space] <-> Magnesium [periplasm]
   Genes: phoE or ompF or ompN or ompC

168. S-methyl-L-methionine transport via diffusion (extracellular to periplasm)
   S-Methyl-L-methionine [extracellular space] <-> S-Methyl-L-methionine [periplasm]
   Genes: phoE or ompF or ompN or ompC

169. Mannitol transport via diffusion (extracellular to periplasm)
   D-Mannitol [extracellular space] <-> D-Mannitol [periplasm]
   Genes: phoE or ompF or ompN or ompC

170. Manganese (Mn+2) transport via diffusion (extracellular to periplasm)
   Manganese [extracellular space] <-> Manganese [periplasm]
   Genes: phoE or ompF or ompN or ompC

171. Sodium transport via diffusion (extracellular to periplasm)
   Sodium [extracellular space] <-> Sodium [periplasm]
   Genes: phoE or ompF or ompN or ompC

172. Molybdate transport via diffusion (extracellular to periplasm)
   Molybdate [extracellular space] <-> Molybdate [periplasm]
   Genes: phoE or ompF or ompN or ompC

173. Ammonia transport via diffusion (extracellular to periplasm)
   Ammonium [extracellular space] <-> Ammonium [periplasm]
   Genes: phoE or ompF or ompN or ompC

174. Methanesulfonate transport via diffusion (extracellular to periplasm)
   Methanesulfonate [extracellular space] <-> Methanesulfonate [periplasm]
   Genes: phoE or ompF or ompN or ompC

175. Nickel transport via diffusion (extracellular to periplasm)
   Nickel [extracellular space] <-> Nickel [periplasm]
   Genes: phoE or ompF or ompN or ompC

176. Nitrious oxide transport via diffusion (extracellular to periplasm)
   Nitrous oxide [extracellular space] <-> Nitrous oxide [periplasm]
   Genes: phoE or ompF or ompN or ompC

177. NMN transport via diffusion (extracellular to periplasm)
   NMN [extracellular space] <-> NMN [periplasm]
   Genes: phoE or ompF or ompN or ompC

178. Nicotinic acid transport via diffusion (extracellular to periplasm)
   Nicotinate [extracellular space] <-> Nicotinate [periplasm]
   Genes: phoE or ompF or ompN or ompC

179. Nitrite transport via diffusion (extracellular to periplasm)
   Nitrite [extracellular space] <-> Nitrite [periplasm]
   Genes: phoE or ompF or ompN or ompC

180. Nitrate transport via diffusion (extracellular to periplasm)
   Nitrate [extracellular space] <-> Nitrate [periplasm]
   Genes: phoE or ompF or ompC or ompN

181. Nitric oxide transport via diffusion (extracellular to periplasm)
   Nitric oxide [extracellular space] <-> Nitric oxide [periplasm]
   Genes: phoE or ompF or ompN or ompC

182. Ornithine transport via diffusion (extracellular to periplasm)
   Ornithine [extracellular space] <-> Ornithine [periplasm]
   Genes: phoE or ompF or ompN or ompC

183. Orotate transport via diffusion (extracellular to periplasm)
   Orotate [extracellular space] <-> Orotate [periplasm]
   Genes: ompN or ompF or phoE or ompC

184. Oxaloacetate transport via diffusion extracellular to periplasm, EC 5.3.2.2
   Oxaloacetate [extracellular space] <-> Oxaloacetate [periplasm]
   Genes: ompN or ompF or phoE or ompC

185. Superoxide anion transport via diffusion (extracellular to periplasm)
   Superoxide anion [extracellular space] <-> Superoxide anion [periplasm]
   Genes: phoE or ompF or ompN or ompC

186. Phenethylacetaldehyde transport via diffusion (extracellular to periplasm)
   Phenylacetaldehyde [extracellular space] <-> Phenylacetaldehyde [periplasm]
   Genes: phoE or ompF or ompN or ompC

187. Oxygen transport via diffusion (extracellular to periplasm)
   O2 [extracellular space] <-> O2 [periplasm]
   Genes: phoE or ompF or ompN or ompC

188. L-lysine transport via diffusion (extracellular to periplasm)
   L-Lysine [extracellular space] <-> L-Lysine [periplasm]
   Genes: phoE or ompF or ompN or ompC

189. Octanoate transport via diffusion (extracellular to periplasm)
   Octanoate (n-C8:0) [extracellular space] <-> Octanoate (n-C8:0) [periplasm]
   Genes: phoE or ompF or ompN or ompC

190. L-Lyxose transport via diffusion (extracellular to periplasm)
   L-Lyxose [extracellular space] <-> L-Lyxose [periplasm]
   Genes: phoE or ompF or ompN or ompC

191. Phenethylamine transport via diffusion (extracellular to periplasm)
   Phenethylamine [extracellular space] <-> Phenethylamine [periplasm]
   Genes: phoE or ompF or ompN or ompC

192. L-lactate transport via diffusion (extracellular to periplasm)
   L-Lactate [extracellular space] <-> L-Lactate [periplasm]
   Genes: phoE or ompF or ompN or ompC

193. D-Malate transport via diffusion (extracellular to periplasm)
   D-Malate [extracellular space] <-> D-Malate [periplasm]
   Genes: ompN or ompF or ompC or phoE

194. L-phenylalanine transport via diffusion (extracellular to periplasm)
   L-Phenylalanine [extracellular space] <-> L-Phenylalanine [periplasm]
   Genes: phoE or ompF or ompN or ompC

195. Phosphate transport via diffusion (extracellular to periplasm)
   Phosphate [extracellular space] <-> Phosphate [periplasm]
   Genes: phoE or ompF or ompN or ompC

196. Pantothenate transport via diffusion (extracellular to periplasm)
   (R)-Pantothenate [extracellular space] <-> (R)-Pantothenate [periplasm]
   Genes: phoE or ompF or ompN or ompC

197. Propanal transport via diffusion (extracellular to periplasm)
   Propanal [extracellular space] <-> Propanal [periplasm]
   Genes: phoE or ompF or ompN or ompC

198. Propionate transport via diffusion
   Propionate (n-C3:0) [extracellular space] <-> Propionate (n-C3:0) [periplasm]
   Genes: ompN or ompF or ompC or phoE

199. L-Prolinylglycine transport via diffusion (extracellular to periplasm)
   L-Prolinylglycine [extracellular space] <-> L-Prolinylglycine [periplasm]
   Genes: phoE or ompF or ompN or ompC

200. 3-phenylpropionate transport via diffusion (extracellular to periplasm)
   Phenylpropanoate [extracellular space] <-> Phenylpropanoate [periplasm]
   Genes: phoE or ompF or ompN or ompC

201. Phosphonate transport via diffusion (extracellular to periplasm)
   Phosphonate [extracellular space] <-> Phosphonate [periplasm]
   Genes: phoE or ompF or ompN or ompC

202. L-proline transport via diffusion (extracellular to periplasm)
   L-Proline [extracellular space] <-> L-Proline [periplasm]
   Genes: phoE or ompF or ompN or ompC

203. Psicoselysine transporter via diffusion (extracellular)
   Psicoselysine [extracellular space] <-> Psicoselysine [periplasm]
   Genes: ompC or ompN or phoE or ompF

204. Phospho-L-serine transport via diffusion (extracellular to periplasm)
   O-Phospho-L-serine [extracellular space] <-> O-Phospho-L-serine [periplasm]
   Genes: phoE or ompF or ompN or ompC

205. Ribose 5-phosphate transport via diffusion (extracellular to periplasm)
   Alpha-D-Ribose 5-phosphate [extracellular space] <-> Alpha-D-Ribose 5-phosphate [periplasm]
   Genes: phoE or ompF or ompN or ompC

206. Putrescine transport via diffusion (extracellular to periplasm)
   Putrescine [extracellular space] <-> Putrescine [periplasm]
   Genes: phoE or ompF or ompN or ompC

207. Ribose transport via diffusion (extracellular to periplasm)
   D-Ribose [extracellular space] <-> D-Ribose [periplasm]
   Genes: phoE or ompF or ompN or ompC

208. L-rhamnose transport via diffusion (extracellular to periplasm)
   L-Rhamnose [extracellular space] <-> L-Rhamnose [periplasm]
   Genes: phoE or ompF or ompN or ompC

209. Pyruvate transport via diffusion (extracellular to periplasm)
   Pyruvate [extracellular space] <-> Pyruvate [periplasm]
   Genes: phoE or ompF or ompN or ompC

210. L-serine transport via diffusion (extracellular to periplasm)
   L-Serine [extracellular space] <-> L-Serine [periplasm]
   Genes: phoE or ompF or ompN or ompC

211. Thymidine transport via diffusion (extracellular to periplasm)
   Thymidine [extracellular space] <-> Thymidine [periplasm]
   Genes: phoE or ompF or ompN or ompC

212. D-sorbitol transport via diffusion (extracellular to periplasm)
   D-Sorbitol [extracellular space] <-> D-Sorbitol [periplasm]
   Genes: phoE or ompF or ompN or ompC

213. Thiamine transport via diffusion (extracellular to periplasm)
   Thiamin [extracellular space] <-> Thiamin [periplasm]
   Genes: phoE or ompF or ompN or ompC

214. Phospho-L-threonine transport via diffusion (extracellular to periplasm)
   L-Threonine O-3-phosphate [extracellular space] <-> L-Threonine O-3-phosphate [periplasm]
   Genes: phoE or ompF or ompN or ompC

215. Tungstate transport via diffusion (extracellular to periplasm)
   Tungstate [extracellular space] <-> Tungstate [periplasm]
   Genes: ompC or ompN or phoE or ompF

216. Tyramine transport via diffusion (extracellular to periplasm)
   Tyramine [extracellular space] <-> Tyramine [periplasm]
   Genes: phoE or ompF or ompN or ompC

217. Phopho-L-tyrosine transport via diffusion (extracellular to periplasm)
   Phosphotyrosine [extracellular space] <-> Phosphotyrosine [periplasm]
   Genes: phoE or ompF or ompN or ompC

218. L-threonine transport via diffusion (extracellular to periplasm)
   L-Threonine [extracellular space] <-> L-Threonine [periplasm]
   Genes: phoE or ompF or ompN or ompC

219. L-tyrosine transport via diffusion (extracellular to periplasm)
   L-Tyrosine [extracellular space] <-> L-Tyrosine [periplasm]
   Genes: phoE or ompF or ompN or ompC

220. Thymine transport via diffusion (extracellular to periplasm)
   Thymine [extracellular space] <-> Thymine [periplasm]
   Genes: ompN or ompC or phoE or ompF

221. UDP-N-acetyl-D-glucosamine transport via diffusion (extracellular to periplasm)
   UDP-N-acetyl-D-glucosamine [extracellular space] <-> UDP-N-acetyl-D-glucosamine [periplasm]
   Genes: phoE or ompF or ompN or ompC

222. Trimethylamine N-oxide transport via diffusion (extracellular to periplasm)
   Trimethylamine N-oxide [extracellular space] <-> Trimethylamine N-oxide [periplasm]
   Genes: phoE or ompF or ompN or ompC

223. Trimethylamine transport via diffusion (extracellular to periplasm)
   Trimethylamine [extracellular space] <-> Trimethylamine [periplasm]
   Genes: phoE or ompF or ompN or ompC

224. Shikimate transport via diffusion (extracellular to periplasm)
   Shikimate [extracellular space] <-> Shikimate [periplasm]
   Genes: phoE or ompF or ompN or ompC

225. SO2 transport via diffusion (extracellular to periplasm)
   Sulfur dioxide [extracellular space] <-> Sulfur dioxide [periplasm]
   Genes: phoE or ompF or ompN or ompC

226. UDP-N-acetyl-D-galactosamine transport via diffusion (extracellular to periplasm)
   UDP-N-acetyl-D-galactosamine [extracellular space] <-> UDP-N-acetyl-D-galactosamine [periplasm]
   Genes: phoE or ompF or ompN or ompC

227. UDPgalactose transport via diffusion (extracellular to periplasm)
   UDPgalactose [extracellular space] <-> UDPgalactose [periplasm]
   Genes: phoE or ompF or ompN or ompC

228. Trehalose transport via diffusion (extracellular to periplasm)
   Trehalose [extracellular space] <-> Trehalose [periplasm]
   Genes: phoE or ompF or ompN or ompC

229. Sulfite transport via diffusion (extracellular to periplasm)
   Sulfite [extracellular space] <-> Sulfite [periplasm]
   Genes: ompN or ompC or phoE or ompF

230. UDP-D-glucuronate transport via diffusion (extracellular to periplasm)
   UDP-D-glucuronate [extracellular space] <-> UDP-D-glucuronate [periplasm]
   Genes: phoE or ompF or ompN or ompC

231. UDPglucose transport via diffusion (extracellular to periplasm)
   UDPglucose [extracellular space] <-> UDPglucose [periplasm]
   Genes: phoE or ompF or ompN or ompC

232. Sulfate transport via diffusion (extracellular to periplasm)
   Sulfate [extracellular space] <-> Sulfate [periplasm]
   Genes: phoE or ompF or ompN or ompC

233. L-tryptophan transport via diffusion (extracellular to periplasm)
   L-Tryptophan [extracellular space] <-> L-Tryptophan [periplasm]
   Genes: phoE or ompF or ompN or ompC

234. Thiosulfate transport via diffusion (extracellular to periplasm)
   Thiosulfate [extracellular space] <-> Thiosulfate [periplasm]
   Genes: phoE or ompF or ompN or ompC

235. Urea transport via diffusion (extracellular to periplasm)
   Urea [extracellular space] <-> Urea [periplasm]
   Genes: phoE or ompF or ompN or ompC

236. UMP transport via diffusion (extracellular to periplasm)
   UMP [extracellular space] <-> UMP [periplasm]
   Genes: ompF or ompN or ompC or phoE

237. Spermidine transport via diffusion (extracellular to periplasm)
   Spermidine [extracellular space] <-> Spermidine [periplasm]
   Genes: phoE or ompF or ompN or ompC

238. L-valine transport via diffusion (extracellular to periplasm)
   L-Valine [extracellular space] <-> L-Valine [periplasm]
   Genes: phoE or ompF or ompN or ompC

239. Uracil transport via diffusion (extracellular to periplasm)
   Uracil [extracellular space] <-> Uracil [periplasm]
   Genes: phoE or ompF or ompN or ompC

240. Xanthine transport via diffusion (extracellular to periplasm)
   Xanthine [extracellular space] <-> Xanthine [periplasm]
   Genes: phoE or ompF or ompN or ompC

241. XMP transport via diffusion (extracellular to periplasm)
   Xanthosine 5'-phosphate [extracellular space] <-> Xanthosine 5'-phosphate [periplasm]
   Genes: phoE or ompF or ompN or ompC

242. Xanthosine transport via diffusion (extracellular to periplasm)
   Xanthosine [extracellular space] <-> Xanthosine [periplasm]
   Genes: phoE or ompF or ompN or ompC

243. L-xylulose transport via diffusion (extracellular to periplasm)
   L-Xylulose [extracellular space] <-> L-Xylulose [periplasm]
   Genes: phoE or ompF or ompN or ompC

244. D-xylose transport via diffusion (extracellular to periplasm)
   D-Xylose [extracellular space] <-> D-Xylose [periplasm]
   Genes: phoE or ompF or ompN or ompC

245. Zinc (Zn+2) transport via diffusion (extracellular to periplasm)
   Zinc [extracellular space] <-> Zinc [periplasm]
   Genes: phoE or ompF or ompN or ompC

246. AEP transport via diffusion extracellular to periplasm
   2-Aminoethylphosphonate [extracellular space] <-> 2-Aminoethylphosphonate [periplasm]
   Genes: phoE or ompF or ompN or ompC

247. 4 hydroxyphenylacetate transport via diffusion extracellular to periplasm
   4 Hydroxyphenylacetic acid C8H8O3 [extracellular space] <-> 4 Hydroxyphenylacetic acid C8H8O3 [periplasm]
   Genes: phoE or ompF or ompN or ompC

248. Succinate transport via diffusion (extracellular to periplasm)
   Succinate [extracellular space] <-> Succinate [periplasm]
   Genes: phoE or ompF or ompN or ompC

249. Residual atoms of reaction DMBZIDSYN transport via diffusion extracellular to periplasm
   Residual-atoms-of-reaction-DMBZIDSYN [extracellular space] <-> Residual-atoms-of-reaction-DMBZIDSYN [periplasm]
   Genes: phoE or ompF or ompN or ompC

250. Sucrose transport transport via diffusion (extracellular to periplasm)
   Sucrose [extracellular space] <-> Sucrose [periplasm]
   Genes: phoE or ompF or ompN or ompC

251. Sulfoaceate transport via diffusion (extracellular to periplasm)
   Sulfoacetate [extracellular space] <-> Sulfoacetate [periplasm]
   Genes: phoE or ompF or ompN or ompC

252. Tartrate transport via diffusion (extracellular to periplasm)
   L-tartrate [extracellular space] <-> L-tartrate [periplasm]
   Genes: phoE or ompF or ompN or ompC

253. Taurine transport via diffusion (extracellular to periplasm)
   Taurine [extracellular space] <-> Taurine [periplasm]
   Genes: phoE or ompF or ompN or ompC

254. Thiocyanate transport via diffusion (extracellular to periplasm)
   Thiocyanate [extracellular space] <-> Thiocyanate [periplasm]
   Genes: phoE or ompF or ompN or ompC

255. Aminoimidazole riboside transport via diffusion extracellular to periplasm
   Aminoimidazole-riboside [extracellular space] <-> Aminoimidazole-riboside [periplasm]
   Genes: phoE or ompF or ompN or ompC

256. Salmochelin SX via diffusion extracellular to periplasm
   Salmochelin-SX [extracellular space] <-> Salmochelin-SX [periplasm]
   Genes: phoE or ompF or ompN or ompC

257. Phosphoenolpyruvate transport via diffusion extracellular to periplasm
   Phosphoenolpyruvate [extracellular space] <-> Phosphoenolpyruvate [periplasm]
   Genes: phoE or ompF or ompN or ompC

258. D Glycerate 2 phosphate transport via diffusion extracellular to periplasm
   D-Glycerate 2-phosphate [extracellular space] <-> D-Glycerate 2-phosphate [periplasm]
   Genes: phoE or ompF or ompN or ompC

259. 3 Phospho D glycerate transport via diffusion extracellular to periplasm
   3-Phospho-D-glycerate [extracellular space] <-> 3-Phospho-D-glycerate [periplasm]
   Genes: phoE or ompF or ompN or ompC

260. Tetrathionate transport via diffusion extracellular to periplasm
   Tetrathionate [extracellular space] <-> Tetrathionate [periplasm]
   Genes: phoE or ompF or ompN or ompC

261. Formamide transport via diffusion extracellular to periplasm
   Formamide [extracellular space] <-> Formamide [periplasm]
   Genes: phoE or ompF or ompN or ompC

262. D-tartrate transport via diffusion (extracellular to periplasm)
   D-tartrate [extracellular space] <-> D-tartrate [periplasm]
   Genes: phoE or ompF or ompN or ompC

263. D Tagatose transport via diffusion extracellular to periplasm
   D-Tagatose [extracellular space] <-> D-Tagatose [periplasm]
   Genes: phoE or ompF or ompN or ompC

264. Ferrioxamine G transport via diffusion extracellular to periplasm
   Ferrioxamine-G [extracellular space] <-> Ferrioxamine-G [periplasm]
   Genes: phoE or ompF or ompN or ompC

265. Ferrioxamine E transport via diffusion extracellular to periplasm
   Ferrioxamine-E [extracellular space] <-> Ferrioxamine-E [periplasm]
   Genes: phoE or ompF or ompN or ompC

266. Ferrioxamine B transport via diffusion extracellular to periplasm
   Ferrioxamine-B [extracellular space] <-> Ferrioxamine-B [periplasm]
   Genes: phoE or ompF or ompN or ompC

267. Deoxyribose transport via diffusion extracellular to periplasm
   Deoxyribose [extracellular space] <-> Deoxyribose [periplasm]
   Genes: phoE or ompF or ompN or ompC